RvD1-ME
Type: metabolite

Targets:
1. FPR2 [FPR2] (agonist, full agonist; pEC50 11.4; human; PMID 22449948)
2. GPR32 [GPR32] (agonist, full agonist; pEC50 11.3; human; PMID 22449948)